Possible Homo sapiens genes, matched automatically to the figure's text: EGF, EGFR, MIR155, CAV1, SMAD2, TP53, CDH1, CCND1, CTNNB1, TCF4

Caption: . The signal pathway related with EGF-induced EMT.
Paper: Up-regulated miR155 Reverses the Epithelial-mesenchymal Transition Induced by EGF and Increases Chemo-sensitivity to Cisplatin in Human Caski Cervical Cancer Cells. Cui Lei, et al. PLoS One. 2012;7(12):e52310. PMC3527539, F7
Pathway figure: Up-regulated miR155 Reverses the Epithelial-mesenchymal Transition Induced by EGF and Increases Chemo-sensitivity to Cisplatin in Human Caski Cervical Cancer Cells
